Regulon: yeiL regulon
Organism: Escherichia coli str. K-12 substr. MG1655
Source: Abasy Atlas
Regulator gene: b2163, DNA-binding transcriptional activator YeiL

Activated targets (1):
- yeiL (b2163), YeiL DNA-binding transcriptional activator: strong evidence
